One lipid class (a kind of Ganglioside GQ1c), from SwissLipids.
SMILES: [C@@]1(O[C@]([C@@H]([C@H](C1)O)NC(C)=O)([C@@H]([C@H](O[C@]2(O[C@]([C@@H]([C@H](C2)O)NC(C)=O)([C@@H]([C@@H](CO)O[C@]3(O[C@]([C@@H]([C@H](C3)O)NC(C)=O)([C@@H]([C@@H](CO)O)O)[H])C(=O)[O-])O)[H])C(=O)[O-])CO)O)[H])(C([O-])=O)O[C@H]4[C@H]([C@H](O[C@H]([C@@H]4O)O[C@@H]5[C@H](O[C@@H](OC[C@@H]([C@@H]([C@@H](CCCCCCCCCCCCCC)O)O)NC(=O)*)[C@@H]([C@H]5O)O)CO)CO)O[C@H]6[C@@H]([C@H]([C@@H](O)[C@H](O6)CO)O[C@H]7[C@@H]([C@@H](O[C@]8(O[C@]([C@@H]([C@H](C8)O)NC(C)=O)([C@@H]([C@H](O)CO)O)[H])C([O-])=O)[C@H]([C@H](O7)CO)O)O)NC(C)=O

Name of this entry: Ganglioside GQ1c(t18:0).